Reaction: C00049_biomass (MNXM496840) + tRNAAsn (MNXM90665) = Asp-tRNA(Asn) (MNXM730169)
Not balanced or not checked.

The same reaction in each source database:
- ModelSEED: Asp-tRNA(Asn) = tRNA(Asn) + C00049_biomass

Names: Bc8

Source identifiers: ModelSEED rxn31644
MetaNetX MNXR179959
